Potential mechanism by which viridicatol (VDC), derived from deep‐sea fungus, enhances osteoblastogenesis through modulation of the Wnt/SHN3 signaling pathway
Viridicatol from the Deep‐Sea‐Derived Fungus Alleviates Bone Loss by Targeting the Wnt/SHN3 Pathway. Chun‐Lan Xie, et al. Adv Sci (Weinh). 2025 Jun;12(21). PMC12140338, S1

Schematic diagram of the potential mechanism by which viridicatol (VDC), derived from deep‐sea fungus, enhances osteoblastogenesis through modulation of the Wnt/SHN3 signaling pathway. Bone‐targeting nanovesicles (BT‐NVs) were engineered from MC3T3‐E1 cells using a multi‐step process, including ultrasonic lysis, density gradient centrifugation, and hydrophobic surface modification. VDC was subsequently loaded into BT‐NVs via ultrasonic encapsulation, improving targeted delivery to osteoblasts. Once delivered, VDC enhances osteogenic activity by regulating key mediator SHN3 in the Wnt signaling pathway, manifested by promoting the expression of key genes involved in osteogenic differentiation, such as upregulating the expression of alkaline phosphatase (Alpl), Runt‐related transcription factor 2 (Runx2), Osterix (SP7), Integrin binding sialoprotein (Ibsp), Osteocalcin (Bglap), and downregulating the expression of human immunodeficiency virus type I enhancer binding protein 3 (Hivep3), ultimately promoting bone formation. This innovative approach holds significant promise for treating osteoporosis, facilitating fracture repair, and addressing osteogenesis imperfecta

Possible Homo sapiens genes, matched automatically to the figure's text: WNT1, WNT2, WNT2B, WNT3, WNT3A, WNT4, WNT6, WNT7A, WNT7B, WNT8A, WNT8B, WNT9A, WNT9B, WNT10A, WNT10B, WNT11, WNT16, WNT5A, WNT5B, MAPK3, MAPK1, HIVEP3, CTNNB1, APC, PROC, GSK3B, RUNX2, ALPL, BIRC3, MAGI2, WDR1, PDCD6IP, ABI2, ARL6IP1, ACTRT1, DAB2IP, SP7, IBSP, BGLAP
